Ligand: Cl-IB-MECA
Type: synthetic organic

Targets:
- A1 receptor [Adora1] (agonist, selective; pKi 6.5; rat)
- A1 receptor [ADORA1] (agonist, selective; pKi 6.7; human; PMID 16518376)
- A1 receptor [Adora1] (agonist, selective; pKi 7.5; mouse)
- A2A receptor [Adora2a] (agonist, selective; pKi 5.0; mouse)
- A2A receptor [Adora2a] (agonist, selective; pKi 6.3; rat)
- A2A receptor [ADORA2A] (agonist, selective; pKi 5.3; human; PMID 16518376)
- A2B receptor [ADORA2B] (agonist, selective; pKi 5.0; human)
- A2B receptor [Adora2b] (agonist, selective; pKi 5.0; mouse)
- A3 receptor [Adora3] (agonist, selective; pKi 9.5; rat)
- A3 receptor [Adora3] (agonist, selective; pKi 9.7; mouse)
- A3 receptor [ADORA3] (agonist, full agonist, selective; pKi 8.0-8.9; human; PMID 10731034, 9364471, 7932588)